Polypeptide chain elongation in Neisseria meningitidis serogroup C / serotype 2a (strain ATCC 700532 / DSM 15464 / FAM18)

Class: Protein biosynthesis

Member: Elongation factor P, gene efp (NMC0915), UniProt A1KTK6
  Location: Cytoplasm
  Function: Involved in peptide bond synthesis. Stimulates efficient translation and peptide-bond synthesis on native or reconstituted 70S ribosomes in vitro. Probably functions indirectly by altering the affinity of the ribosome for aminoacyl-tRNA, thus increasing their reactivity as acceptors for peptidyl transferase.
  Evidence for the pathway: by sequence model
